Pathway figure: Proposed signaling pathways of IHP-induced DLDH upregulation via the cAMP/CREB signaling pathway
Paper: Mitochondrial Dihydrolipoamide Dehydrogenase Is Upregulated in Response to Intermittent Hypoxic Preconditioning. Rongrong Li, et al. Int J Med Sci. 2015;12(5):432-440. PMC4466405, Figure 8
Automatic matches of the figure's words to Homo sapiens gene names (unchecked): PRKAR2B, DLD, PRKAR1A, PRKAR2A, CREB3, ATF2, CREB5, PRKAR1B, OPN1LW, PRKACB, CREM, CREB1, PRKACA, CREB3L1, ATF1, CREB3L4, CREB3L3, PRKACG, CREB3L2
